Organism: Mycoplasmoides gallisepticum (strain R(low / passage 15 / clone 2)) (Mycoplasma gallisepticum)

Sub-pathway: UDP from UMP (UMPK route)
Step 1 of 1: Uridylate kinase, gene pyrH (MYCGA0890), UniProt Q7NC20, EC 2.7.4.22
  UMP + ATP = UDP + ADP [RHEA:24400]
  Regulation: Inhibited by UTP.
  Location: Cytoplasm
  Evidence for the pathway: by sequence model

Pathway: CTP biosynthesis via de novo pathway (pyrimidine metabolism) in Mycoplasmoides gallisepticum (strain R(low / passage 15 / clone 2)) (Mycoplasma gallisepticum).
